Chlorpyrifos
Frankliniella occidentalis, Comparative Toxicogenomics Database, MeSH D004390

Effects on cell and tissue processes:
- Chlorpyrifos results in increased negative regulation of P-type sodium:potassium-exchanging transporter activity, in Tissues (PMID 31784922)
